EC 5.6.2.2: DNA topoisomerase (ATP-hydrolysing) (BRENDA) (part 10 of 13)

Ramos, E.; Torre, E.A.; Bushey, A.M.; Gurudatta, B.V.; Corces, V.G. DNA topoisomerase II modulates insulator function in Drosophila (2011), PLoS ONE, 6, e16562.
Organisms: Drosophila melanogaster
Protein: gene Top2
Natural substrates and products: Topo II and Mod(mdg4)2.2 proteins directly interact
Function: malfunction (downregulation of Topo II by RNAi or mutations in the Top2 gene result in disruption of Su(Hw) insulator function, mediated by the Mod(mdg4)2.2 protein, which is a unique component of the Su(Hw) insulator complex. Mutations in Top2 cause a slight decrease of Mod(mdg4)2.2 transcript but have a dramatic effect on Mod(mdg4)2.2 protein levels. Mod(mdg4)2.2 is not present at insulator sites in Top2 mutants, while Su(Hw) is present); physiological function (Topo II is required to prevent Mod(mdg4)2.2 degradation and, consequently, to stabilize Su(Hw) insulator-mediated chromatin organization)
Localisation: chromosome (Topo II and insulator proteins do not co-localize on polytene chromosomes); nucleus
Variants: downregulation of Topo II by RNAi or mutations in the Top2 gene, knockout mutant phenotypes, overview. The Top2 RNAi knockdown affects gypsy phenotypes
Cloning: expression of the enzyme in a two-hybrid system with Mod(mdg4)2.2 proteins
Names used: DNA topoisomerase II; topo II

Singh, P.K.; Chan, P.F.; Hibbs, M.J.; Vazquez, M.J.; Segura, D.C.; Thomas, D.A.; Theobald, A.J.; Gallagher, K.T.; Hassan, N.J. High-yield production and characterization of biologically active GST-tagged human topoisomerase IIalpha protein in insect cells for the development of a high-throughput assay (2011), Protein Expr. Purif., 76, 165-172.
Organisms: Homo sapiens
Protein: TOP2A (P11388) (topoisomerase IIalpha)
Substrates and products: supercoiled DNA + ATP + H2O -> ? (substrate is supercoiled scpBR322 plasmid DNA. Topo2a creates transient breaks in supercoiled DNA in an ATP-dependent manner resulting in DNA relaxation)
Cofactors: ATP (dependent on)
Metals and ions: Mg2+ (required)
Inhibitors (-): Ciprofloxacin (a topoisomerase II inhibitor); etoposide (a topoisomerase IIalpha inhibitor); quercetin (a topoisomerase IIalpha inhibitor); suramin (a topoisomerase IIalpha inhibitor)
IC50: 0.0003 mM for suramin (inhibition of DNA relaxation activity, pH 8.0, temperature not specified in the publication, recombinant topo2alpha); 0.0036 mM for quercetin (inhibition of ATPase activity, pH 8.0, temperature not specified in the publication, recombinant topo2alpha); 0.021 mM for suramin (inhibition of ATPase activity, pH 8.0, temperature not specified in the publication, recombinant topo2alpha); 0.021 mM for etoposide (inhibition of ATPase activity, pH 8.0, temperature not specified in the publication, recombinant topo2alpha); 0.0277 mM for quercetin (inhibition of DNA relaxation activity, pH 8.0, temperature not specified in the publication, recombinant topo2alpha); 0.0589 mM for etoposide (inhibition of DNA relaxation activity, pH 8.0, temperature not specified in the publication, recombinant topo2alpha); 0.1695 mM for Ciprofloxacin (inhibition of DNA relaxation activity, pH 8.0, temperature not specified in the publication, recombinant topo2alpha); 0.797 mM for Ciprofloxacin (inhibition of ATPase activity, pH 8.0, temperature not specified in the publication, recombinant topo2alpha)
KM: 0.0000012 mM for Supercoiled DNA (pH 8.0, temperature not specified in the publication, recombinant topo2alpha)
Localisation: nucleus
pH optimum: 8 (DNA relaxation and ATPase assays at)
Cloning: expression of GST-tagged isozyme topo2alpha in Spodoptera frugiperda Sf9 cells using the baculovirus transfection system
Purification: recombinant GST-tagged isozyme topo2alpha from Sf9 insect cells by nuclei preparation, glutathione affinity chromatography, and gel filtration
Names used: topo2alpha; topoisomerase IIalpha

Grozav, A.G.; Willard, B.B.; Kozuki, T.; Chikamori, K.; Micluta, M.A.; Petrescu, A.J.; Kinter, M.; Ganapathi, R.; Ganapathi, M.K. Tyrosine 656 in topoisomerase IIbeta is important for the catalytic activity of the enzyme: identification based on artifactual +80-Da modification at this site (2011), Proteomics, 11, 829-842.
Organisms: Homo sapiens
Protein: isozymes topo IIalpha and beta
Substrates and products: substrate for topo IIbeta is kinetoplast DNA. Topoisomerase II catalyzes topological changes in DNA and decatenation reaction. Residue Tyr656 of topoisomerase IIbeta is important for its catalytic activity, overview
Cofactors: ATP
Metals and ions: Mg2+ (required)
Function: physiological function (Topoisomerase II catalyzes topological changes in DNA)
Localisation: nucleus
Source tissue: HL-60 cell
Post-translational modification: phosphoprotein (both human isozymes topo IIalpha and beta are phosphorylated. Phosphorylation sites of topo IIbeta are Tyr656, Ser1395, Thr1426 and Ser1545)
Variants: mutation of only Tyr656, but not Ser1395, Thr1326 or Ser1545, decreases topo IIbeta decatenation activity; S1395A (site-directed mutagenesis, phosphorylation site mutant that shows unaltered decatenation activity compared to the wild-type topo IIbeta); S1545A (site-directed mutagenesis, phosphorylation site mutant that shows unaltered decatenation activity compared to the wild-type topo IIbeta); T1426A (site-directed mutagenesis, phosphorylation site mutant that shows unaltered decatenation activity compared to the wild-type topo IIbeta); T1426A/S1545A (site-directed mutagenesis, phosphorylation site mutant that shows unaltered decatenation activity compared to the wild-type topo IIbeta); Y656F (site-directed mutagenesis, phosphorylation site mutant that shows reduced decatenation activity compared to the wild-type topo IIbeta)
Subunits: homology modeling of the frame 449-1108 of topo IIbeta comprising Tyr656 and Tyr711
pH optimum: 7.9 (assay at)
Temperature optimum: 37 °C (assay at)
Cloning: expression of His-tagged wild-type and mutant topo IIbeta proteins in Saccharomyces cerevisiae
Purification: recombinant His-tagged wild-type and mutant topo IIbeta proteins from Saccharomyces cerevisiae by nickel affinity chromatography
Names used: topo II; Topo IIalpha; Topo IIbeta; Topoisomerase II; topoisomerase IIbeta

Baxter, J.; Sen, N.; Lopez Marti­nez, V.; Monturus De Carandini, M.; Schvartzman, J.; Diffley, J.; Aragon, L. Positive supercoiling of mitotic DNA drives decatenation by topoisomerase II in eukaryotes (2011), Science, 331, 1328-1332.
Organisms: Saccharomyces cerevisiae
Function: physiological function (centromeric plasmids undergo a dramatic change in their topology as the cells pass through mitosis. This change is characterized by positive supercoiling of the DNA and requires mitotic spindles and the condensin factor Smc2. When mitotic positive supercoiling occurs on decatenated DNA, it is rapidly relaxed by topoisomerase II. DNA topoisomerase II completely removes DNA intertwining, or catenation, between sister chromatids before they are segregated during cell division. However, when positive supercoiling takes place in catenated plasmid, topoisomerase II activity is directed toward decatenation of the molecules before relaxation. The topological change on DNA drives topoisomerase II to decatenate molecules during mitosis, potentially driving the full decatenation of the genome, mechanism, overview. Once the sister chromatids are fully decatenated, topoisomerase II rapidly relaxes the positive supercoiling generated, returning the intrachromosomal topology of the sister chromatids to a state comparable to that observed before the transition, except that now, crucially, all catenated links have been removed)
Localisation: nucleus
Names used: Topoisomerase II

Ju, B. A topoisomerase beta-mediated dsDNA break required for regulated transcription (2011), Science, 332, 1798-1802.
Organisms: Homo sapiens
Function: metabolism (mechanistically link of DNA topoisomerase IIbeta-dependent dsDNA breaks and the components of the DNA damage and repair machinery in regulated gene transcription); physiological function (DNA topoisomerase II is required for transcriptional initiation, it associates with gene promoter regions and can generate breaks in double-stranded DNA. Signal-dependent activation of gene transcription by nuclear receptors and other classes of DNA binding transcription factors, including activating protein 1, requires DNA topoisomerase IIbeta-dependent, transient, site-specific dsDNA break formation)
Localisation: nucleus
Source tissue: MCF-7 cell
Variants: transient transfection of MCF-7 cells using enzymatically inactive mutant mouse TopoIIbeta (Pro723-Leu723) with human-specific TopoIIbeta small interfering RNA results in no transcription activity
Names used: DNA topoisomerase II; DNA topoisomerase IIbeta; topoIIbeta

Bhanu, M.U.; Mandraju, R.K.; Bhaskar, C.; Kondapi, A.K. Cultured cerebellar granule neurons as an in vitro aging model: topoisomerase IIbeta as an additional biomarker in DNA repair and aging (2010), Toxicol. In Vitro, 24, 1935-1945.
Organisms: Rattus norvegicus
Protein: isozyme topo IIbeta
Substrates and products: isozyme topo IIbeta substrate is plasmid DNA
Cofactors: ATP
Metals and ions: Mg2+ (required)
Localisation: nucleus
Source tissue: brain (isozyme topoisomerase IIbeta); neuron (primary cerebellar granule neurons, isozyme topoisomerase IIbeta)
pH optimum: 7.9 (assay at)
Temperature optimum: 25 °C (assay at)
Application: diagnostics (topoisomerase IIbeta acts as an additional biomarker in DNA repair and aging in cerebellar granule neurons, overview)
Names used: Topo IIbeta; topoisomerase IIbeta

Borges, K.M.; Bergerat, A.; Bogert, A.M.; DiRuggiero, J.; Forterre, P.; Robb, F.T. Characterization of the reverse gyrase from the hyperthermophilic archaeon Pyrococcus furiosus (1997), J. Bacteriol., 179, 1721-1726.
Organisms: Pyrococcus furiosus
Protein: rgy (P95479)
Subunits: monomer (the monmomeric protein contains a helicase-like module and a type I topoisomerase module)
Molecular weight: 120000 Da (sucrose gradient centrifugation, N-terminal microsequencing)
pH optimum: 8.8 (assay at)
Temperature optimum: 25 °C (assay at)

Rodríguez, A.C.; Stock, D. Crystal structure of reverse gyrase: insights into the positive supercoiling of DNA (2002), EMBO J., 21, 418-426.
Organisms: Archaeoglobus fulgidus
Protein: rgy (O29238)
Substrates and products: DNA -> positively supercoiled DNA (positively supercoils DNA, the enzyme requires ATP, which is bound and hydrolysed by a helicase-like domain)
Function: physiological function (the enzyme appears to be unique to hyperthermophiles, where its activity is believed to protect the genome from denaturation)
Crystal structure: sitting drop method, crystal structure of the enzyme in the presence and absence of ATP
Cloning: overexpression in Escherichia coli
Names used: type I topoisomerase

Valenti, A.; Perugino, G.; Nohmi, T.; Rossi, M.; Ciaramella, M. Inhibition of translesion DNA polymerase by archaeal reverse gyrase (2009), Nucleic Acids Res., 37, 4287-4295.
Organisms: Saccharolobus solfataricus
Natural substrates and products: DNA + ATP + H2O -> ? (reverse gyrase is a DNA topoisomerase endowed with ATP-dependent positive supercoiling activity. It is typical of microorganisms living at high temperature and might play a role in maintenance of genome stability and repair)
Substrates and products: DNA + ATP + H2O -> ? (reverse gyrase is a DNA topoisomerase endowed with ATP-dependent positive supercoiling activity)
KM: 0.0771 mM for ATP (80°C, pH not specified in the publication, wild-type enzyme); 0.256 mM for ATP (80°C, pH not specified in the publication, mutant enzyme Y965F)
kcat: 2.55 s-1 for ATP (80°C, pH not specified in the publication, wild-type enzyme); 3.97 s-1 for ATP (80°C, pH not specified in the publication, mutant enzyme Y965F)
kcat/KM: 0.016 mM-1 s-1 for ATP (80°C, pH not specified in the publication, mutant enzyme Y965F); 0.033 mM-1 s-1 for ATP (80°C, pH not specified in the publication, wild-type enzyme)
Function: physiological function (reverse gyrase is a DNA topoisomerase endowed with ATP-dependent positive supercoiling activity. It is typical of microorganisms living at high temperature and might play a role in maintenance of genome stability and repair. Reverse gyrase inhibits DNA polymerase PolB1. Inhibition of PolY activity depends on both ATPase and topoisomerase activities of reverse gyrase, suggesting that the intact positive supercoiling activity is required for PolY inhibition. In vivo, reverse gyrase and PolY are degraded after induction of DNA damage. Inhibition by reverse gyrase and degradation might act as a double mechanism to control DNA polymerase PolY and prevent its potentially mutagenic activity when undesired. Inhibition of a translesion polymerase by topoisomerase-induced modification of DNA structure may represent a mechanism of regulation of these enzymes)
Temperature optimum: 80 °C (assay at)
Names used: Reverse gyrase; TopR1

Midura-Nowaczek, K.; Purwin, M.; Markowska, A.; Drozdowska, D.; Bruzgo, M. Effect of short peptides containing lysine and epsilon-aminocaproic acid on fibrinolytic activity of plasmin and topoisomerase II action on supercoiled DNA (2013), Acta Pol. Pharm., 70, 431-434.
Organisms: Homo sapiens
Substrates and products: topoisomerase II action on supercoiled DNA
Inhibitors (-): 6-aminohexanoyl-L-lysyl-6-aminohexanoyl amide; no inhibition by tert-butoxycarbonyl-6-aminohexanoiyl-L-lysyl-6-aminohexanoyl amide; tert-butoxycarbonyl-(L-lysyl-benzyloxycarbonyl)-6-aminohexanoyl amide; tert-butoxycarbonyl-6-aminohexanoyl-(L-lysyl-benzyloxycarbonyl)-6-aminohexanoyl amide; tert-butoxycarbonyl-6-aminohexanoyl-(L-lysyl-benzyloxycarbonyl)-methoxy-6-aminohexanoate; tert-butoxycarbonyl-6-aminohexanoyl-L-lysyl-methoxy-6-aminohexanoate; tert-butoxycarbonyl-L-lysyl-6-aminohexanoyl amide
pH optimum: 7.9 (assay at)
Temperature optimum: 37 °C (assay at)
Names used: Topoisomerase II

Yang, Y.C.; Chou, H.Y.; Shen, T.L.; Chang, W.J.; Tai, P.H.; Li, T.K. Topoisomerase II-mediated DNA cleavage and mutagenesis activated by nitric oxide underlie the inflammation-associated tumorigenesis (2013), Antioxid. Redox Signal., 18, 1129-1140.
Organisms: Mus musculus
Inhibitors (-): etoposide (VP-16, induces skin melanomas formation in 7,12-dimethyl-benz[a]anthracene-initiated mice); nitric oxide (NO, unlike VP-16, preferentially induces the formation of TOP2beta cleavable complexes in cells, induces skin melanomas formation in 7,12-dimethyl-benz[a]anthracene-initiated mice)
Function: physiological function (topoisomerase II isozymes contribute to NO-induced mutagenesis and subsequent cancer development during chronic inflammation. mechanism, overview)
Source tissue: melanoma cell; skin
Names used: Top2; Topoisomerase II

Sangthong, S.; Krusong, K.; Ngamrojanavanich, N.; Vilaivan, T.; Puthong, S.; Chandchawan, S.; Muangsin, N. Synthesis of rotenoid derivatives with cytotoxic and topoisomerase II inhibitory activities (2011), Bioorg. Med. Chem. Lett., 21, 4813-4818.
Organisms: Homo sapiens
Inhibitors (-): (6aR,12aR)-11-(2,3-dihydroxypropoxy)-12a-hydroxy-2,3,9-trimethoxy-6a,12a-dihydrochromeno[3,4-b]chromen-12(6H)-one; (6aR,12aR)-11-(3-chloro-2-hydroxypropoxy)-12a-hydroxy-2,3,9-trimethoxy-6a,12a-dihydrochromeno[3,4-b]chromen-12(6H)-one; (6aR,12aR)-11-[3-(benzylamino)-2-hydroxypropoxy]-12a-hydroxy-2,3,9-trimethoxy-6a,12a-dihydrochromeno[3,4-b]chromen-12(6H)-one; (6aR,12aR)-11-[3-[bis(2-hydroxyethyl)amino]-2-hydroxypropoxy]-12a-hydroxy-2,3,9-trimethoxy-6a,12a-dihydrochromeno[3,4-b]chromen-12(6H)-one; (6aR,12aR)-12a-hydroxy-11-(2-hydroxy-3-methoxypropoxy)-2,3,9-trimethoxy-6a,12a-dihydrochromeno[3,4-b]chromen-12(6H)-one; (6aR,12aR)-12a-hydroxy-11-(2-hydroxy-3-[[2-(morpholin-4-yl)ethyl]amino]propoxy)-2,3,9-trimethoxy-6a,12a-dihydrochromeno[3,4-b]chromen-12(6H)-one; (6aR,12aR)-12a-hydroxy-11-[2-hydroxy-3-(morpholin-4-yl)propoxy]-2,3,9-trimethoxy-6a,12a-dihydrochromeno[3,4-b]chromen-12(6H)-one; (6aR,12aR)-12a-hydroxy-11-[2-hydroxy-3-[(2-hydroxy-2-phenylethyl)amino]propoxy]-2,3,9-trimethoxy-6a,12a-dihydrochromeno[3,4-b]chromen-12(6H)-one; (6aR,12aR)-12a-hydroxy-11-[2-hydroxy-3-[(2-phenylethyl)amino]propoxy]-2,3,9-trimethoxy-6a,12a-dihydrochromeno[3,4-b]chromen-12(6H)-one; (6aR,12aR)-12a-hydroxy-2,3,9-trimethoxy-11-(oxiran-2-ylmethoxy)-6a,12a-dihydrochromeno[3,4-b]chromen-12(6H)-one; 1-(2-hydroxy-3-[[(6aR,12aR)-12a-hydroxy-2,3,9-trimethoxy-12-oxo-6,6a,12,12a-tetrahydrochromeno[3,4-b]chromen-11-yl]oxy]propyl)piperidin-4-one; 6-deoxyclitoriacetal; synthesis of rotenoid derivatives with cytotoxic and topoisomerase II inhibitory activities, overview. Effects of five different 6-deoxyclitoriacetal derivatives on the thermal denaturation of calf thymus DNA
Source tissue: BT-474 cell; ChaGo-K-1 cell; Hep-G2 cell; KATO-III cell; KB cell; MCF-7 cell; NCI-H187 cell; SW-620 cell
Names used: Topoisomerase II

Zhao, W.; Chen, L.; Li, H.M.; Wang, D.J.; Li, D.S.; Chen, T.; Yuan, Z.P.; Tang, Y.J. A rational design strategy of the novel topoisomerase II inhibitors for the synthesis of the 4-O-(2-pyrazinecarboxylic)-4-demethylepipodophyllotoxin with antitumor activity by diminishing the relaxation reaction of topoisomerase II-DNA decatenation (2014), Bioorg. Med. Chem., 22, 2998-3007.
Organisms: Homo sapiens
Inhibitors (-): 4-N-(2-pyrazinecarboxylic) amino-4'-demethylepipodophyllotoxin; 4-N-(3,4,5-trihydroxybenzoic) amino-4'-demethylepipodophyllotoxin; 4-N-(5-methylpyrazine-2-carboxylic)amino-4'-demethylepipodophyllotoxin; 4-N-(theophylline-7-acetic) amino-4'-demethylepipodophyllotoxin; 4-O-(2-pyrazinecarboxylic)-4'-demethylepipodophyllotoxin; 4-O-(2-quinoline carboxylic)-4'-demethylepipodophyllotoxin; 4-O-(5-methylpyrazine-2-carboxylic)-4'-demethylepipodophyllotoxin; 4-O-(fluoroquinolonic)-4'-demethylepipodophyllotoxin; 4-O-(theophylline-7-acetic)-4'-demethylepipodophyllotoxin; rational design strategy of podophyllum topoisomerase II inhibitors for the synthesis of the 4-O-(2-pyrazinecarboxylic)-4-demethylepipodophyllotoxin with antitumor activity by diminishing the relaxation reaction of topoisomerase II-DNA decatenation, overview. The compounds exhibit promising in vitro antitumor activity
IC50: cytotoxic activity of inhibitory compounds, docking study, overview
Source tissue: A-549 cell; HeLa cell; Hep-G2 cell
pH optimum: 8.3 (assay at)
Temperature optimum: 37 °C (assay at)
Names used: topo II; Topoisomerase II

Senarisoy, M.; Canturk, P.; Zencir, S.; Baran, Y.; Topcu, Z. Gossypol interferes with both type I and type II topoisomerase activities without generating strand breaks (2013), Cell Biochem. Biophys., 66, 199-204.
Organisms: Homo sapiens
Substrates and products: decatenation assay with kinetoplast DNA, DNA strand break analysis using supercoiled plasmid DNA pBR322 or pRYG
Cofactors: ATP
Metals and ions: Mg2+ (required)
Inhibitors (-): 2,2'-bis(8-formyl-1,6,7-trihydroxy-5-isopropyl-3-methylnaphthalene) (i.e. gossypol, belongs to the class II compounds which interfere with the catalytic function of topoisomerases without generating strand breaks); etoposide; supercoiled pRYG substrate is relaxed with topoisomerase II without a significant effect by DMSO
Source tissue: recombinant commercial preparation
pH optimum: 8 (assay at)
Temperature optimum: 37 °C (assay at)
Names used: Topoisomerase II; type II topoisomerase

Lin, T.Y.; Huang, C.P.; Au, L.C.; Chang, Y.W.; Hu, C.Y.; Lin, S.B. A cysteine-reactive alkyl hydroquinone modifies topoisomerase IIalpha, enhances DNA breakage, and induces apoptosis in cancer cells (2012), Chem. Res. Toxicol., 25, 2340-2351.
Organisms: Homo sapiens
Substrates and products: DNA strand breakage formation in vitro assay using RF-f1p supercoiled DNA
Cofactors: ATP
Metals and ions: Mg2+ (required)
Inhibitors (-): 10'(Z),13'(E),15'(E)-heptadecatrienyl hydroquinone (i.e. HQ17(3), the cysteine-reactive alkyl hydroquinone modifies topoisomerase IIalpha, enhances DNA breakage, and induces apoptosis in cancer cells, it is attributed to topoisomerase IIalpha poisoning and the induction of oxidative damage. Irreversibly inhibits Topo IIalpha activity in vitro and is more cytotoxic in leukemia HL-60 cells than in Topo IIalpha-deficient variant HL-60/MX2 cell. HQ17(3) reacts with Cys427, Cys733, and Cys997 of recombinant Topo IIalpha in vitro, whereas it reacts with Cys427 of cellular Topo IIalpha in Huh7 hepatoma cells. The cells, HQ17(3) treatment causes prompt inhibition of DNA synthesis and consequently induces the expression of DNA damage-related genes DDIT3, GADD45A, and GADD45G. Topo IIalpha inhibition, apoptosis, and oxidative stress account for cytotoxicity caused by HQ17(3). Pretreatment of Huh7 cells with N-acetylcysteine partially attenuates mitochondrial membrane damage, DNA breakage, and caspase activation, but does not diminish HQ17(3)-induced cell death)
Localisation: nucleus
Source tissue: HL-60 cell; Huh-7 cell (a hepatocyte-derived cellular carcinoma cell line); no activity in HL-60/MX2 cells
Molecular weight: 170000 Da
pH optimum: 7.9-8 (assay at)
Temperature optimum: 37 °C (assay at)
Names used: Topo IIalpha; topoisomerase IIalpha

Alam, S.; Khan, F. QSAR and docking studies on xanthone derivatives for anticancer activity targeting DNA topoisomerase IIalpha (2014), Drug Des. Devel. Ther., 8, 183-195.
Organisms: Homo sapiens
Inhibitors (-): (2S)-2-(2-hydroxypropan-2-yl)-2,5-dimethyl-8,10-bis[(2-methyloxiran-2-yl)methoxy]-1,2-dihydro-11H-furo[3,2-a]xanthen-11-one; 1,3,5-trihydroxy-4-methoxy-9H-xanthen-9-one; 1,5-dihydroxy-3-methoxy-2,4-bis(3-methylbut-2-en-1-yl)-9H-xanthen-9-one; 1,7-dihydroxy-9H-xanthen-9-one; 5,8-dihydroxy-4-methoxy-3,6-bis(3-methylbut-2-en-1-yl)-4a,9a-dihydro-1H-xanthene-1,2,9-trione; 5-methoxy-1,3-bis[(2-methyloxiran-2-yl)methoxy]-7-(oxiran-2-ylmethyl)-9H-xanthen-9-one; 5-methoxy-1,3-bis[(2-methyloxiran-2-yl)methoxy]-7-(propan-2-yl)-9H-xanthen-9-one; 6,11-dihydroxy-3,3-dimethyl-5-(3-methylbut-2-en-1-yl)-3H,7H-pyrano[2,3-c]xanthen-7-one; xanthone derivative inhibitor design, pharmacokinetics parameters , and structure-activity relationship represented by the QSAR model, overview
IC50: 0.00058 mM for 1,7-dihydroxy-9H-xanthen-9-one (pH and temperature not specified in the publication); 0.00058 mM for 1,3,5-trihydroxy-4-methoxy-9H-xanthen-9-one (pH and temperature not specified in the publication); 0.0006 mM for 6,11-dihydroxy-3,3-dimethyl-5-(3-methylbut-2-en-1-yl)-3H,7H-pyrano[2,3-c]xanthen-7-one (pH and temperature not specified in the publication); 0.00069 mM for 1,5-dihydroxy-3-methoxy-2,4-bis(3-methylbut-2-en-1-yl)-9H-xanthen-9-one (pH and temperature not specified in the publication); 0.00071 mM for 5,8-dihydroxy-4-methoxy-3,6-bis(3-methylbut-2-en-1-yl)-4a,9a-dihydro-1H-xanthene-1,2,9-trione (pH and temperature not specified in the publication, predicted value); 0.00075 mM for 5-methoxy-1,3-bis[(2-methyloxiran-2-yl)methoxy]-7-(propan-2-yl)-9H-xanthen-9-one (pH and temperature not specified in the publication, predicted value); 0.00079 mM for 5-methoxy-1,3-bis[(2-methyloxiran-2-yl)methoxy]-7-(oxiran-2-ylmethyl)-9H-xanthen-9-one (pH and temperature not specified in the publication, predicted value); 0.00083 mM for (2S)-2-(2-hydroxypropan-2-yl)-2,5-dimethyl-8,10-bis[(2-methyloxiran-2-yl)methoxy]-1,2-dihydro-11H-furo[3,2-a]xanthen-11-one (pH and temperature not specified in the publication, predicted value)
Source tissue: HeLa cell
Names used: deoxyribonucleic acid topoisomerase IIalpha; DNA topoisomerase IIalpha; DNATop2A

Corbett, K.D.; Berger, J.M. Structure of the topoisomerase VI-B subunit: implications for type II topoisomerase mechanism and evolution (2003), EMBO J., 22, 151-163.
Organisms: Saccharolobus shibatae
Protein: top6B (O05207)
Crystal structure: structure of the ATP-binding subunit of topoisomerase VI in two states: an unliganded monomer and a nucleotide-bound dimer
Names used: top6B; topoisomerase VI; topoVI-B

Jaxel, C.; Duguet, M.; Nadal, M. Analysis of DNA cleavage by reverse gyrase from Sulfolobus shibatae B12 (2006), Eur. J. Biochem., 260, 103-111.
Organisms: Saccharolobus shibatae, Saccharolobus shibatae B12
Substrates and products: DNA + ATP + H2O -> ? (the enzyme catalyzes an ATP-dependent positive DNA supercoiling reaction in vitro) [Saccharolobus shibatae, Saccharolobus shibatae B12]; linear DNA fragments of viral SSV1 DNA + ATP + H2O -> ? (ATP hydrolysis is necessary for DNA resealing) [Saccharolobus shibatae, Saccharolobus shibatae B12]
Names used: Reverse gyrase [Saccharolobus shibatae]

Bouthier de la Tour, C.; Portemer, C.; Nadal, M.; Stetter, K.O.; Forterre, P.; Duguet, M. Reverse gyrase, a hallmark of the hyperthermophilic archaebacteria (1990), J. Bacteriol., 172, 6803-6808.
Organisms: Acidianus infernus, Archaeoglobus fulgidus, Desulfurococcus saccharovorans, Methanopyrus kandleri, Methanothermus fervidus, Pyrobaculum islandicum, Pyrobaculum neutrophilum, Pyrococcus furiosus, Pyrodictium occultum, Sulfolobus acidocaldarius, Sulfolobus sp., Sulfolobus sp. B12, Thermococcus celer, Thermococcus sp., Thermococcus sp. OB9
Substrates and products: negatively supercoiled pBR322 DNA -> ? (ATP-dependent activity. The same enzyme shows both relaxation of negatively supercoiled DNA and positive supercoiling activity) [Sulfolobus acidocaldarius]; negatively supercoiled pBR322 DNA -> ? (ATP-dependent positive supercoiling activity) [Pyrococcus furiosus, Sulfolobus sp., Methanothermus fervidus, Archaeoglobus fulgidus, Methanopyrus kandleri, Thermococcus sp., Pyrodictium occultum, Pyrobaculum neutrophilum, Pyrobaculum islandicum, Acidianus infernus, Thermococcus celer, Desulfurococcus saccharovorans, Sulfolobus sp. B12, Thermococcus sp. OB9]
Temperature optimum: 75 °C (assay at) [Pyrococcus furiosus, Sulfolobus acidocaldarius, Sulfolobus sp., Methanothermus fervidus, Archaeoglobus fulgidus, Methanopyrus kandleri, Thermococcus sp., Pyrodictium occultum, Pyrobaculum neutrophilum, Pyrobaculum islandicum, Acidianus infernus, Thermococcus celer, Desulfurococcus saccharovorans]

Krah, R.; O'Dea, M.H.; Gellert, M. Reverse gyrase from Methanopyrus kandleri. Reconstitution of an active extremozyme from its two recombinant subunits (1997), J. Biol. Chem., 272, 13986-13990.
Organisms: Methanopyrus kandleri
Substrates and products: reconstitution of the heterodimeric active reverse gyrase from the two recombinant proteins overexpressed in Escherichia coli and purification. Subunit RgyB has a DNA-dependent ATPase activity at high temperature (80 °C) and is independent of the presence of subunit RgyA. Subunit RgyA alone has no detectable activity. The addition of subunit RgyA to subunit RgyB reconstitutes positive supercoiling activity; negatively supercoiled DNA + ATP + H2O -> positively supercoiled DNA + ADP + phosphate; relaxed DNA + ATP + H2O -> positively supercoiled DNA + ADP + phosphate
Subunits: heterodimer (1 * 138000 + 1 * 43000, the 138000 Da subunit is involved in the hydrolysis of ATP (RgyB) and the 43000 Da subunit forms the covalent complex with DNA during the topoisomerase reaction (RgyA))
Molecular weight: 43000 Da (1 * 138000 + 1 * 43000, the 138000 Da subunit is involved in the hydrolysis of ATP (RgyB) and the 43000 Da subunit forms the covalent complex with DNA during the topoisomerase reaction (RgyA)); 138000 Da (1 * 138000 + 1 * 43000, the 138000 Da subunit is involved in the hydrolysis of ATP (RgyB) and the 43000 Da subunit forms the covalent complex with DNA during the topoisomerase reaction (RgyA))
pH optimum: 8 (assay at)
Temperature optimum: 80 °C (assay at)
Cloning: expression in Escherichia coli. Reconstitution of the heterodimeric active reverse gyrase from the two recombinant proteins overexpressed in Escherichia coli and purification. Subunit RgyB has a DNA-dependent ATPase activity at high temperature (80 °C) and is independent of the presence of subunit RgyA. Subunit RgyA alone has no detectable activity. The addition of subunit RgyA to subunit RgyB reconstitutes positive supercoiling activity
Names used: ATP-dependent type I 5'-topoisomerase

Declais, A.C.; Marsault, J.; Confalonieri, F.; de La Tour, C.B.; Duguet, M. Reverse gyrase, the two domains intimately cooperate to promote positive supercoiling (2000), J. Biol. Chem., 275, 19498-19504.
Organisms: Sulfolobus acidocaldarius
Substrates and products: helicase activity for both the N-terminal domain and the full-length reverse gyrase; negatively supercoiled plasmid DNA + ATP + H2O -> negatively supercoiled plasmid DNA + ADP + phosphate (the full-length recombinant enzyme sustains ATP-dependent positive supercoiling. The C-terminal half of Sulfolobus reverse gyrase, expressed in Escherichia coli, exhibits a topoisomerase I activity, independent of the presence of ATP and specific of negative supercoils.The N-terminal domain does not directly unwind DNA but acts more likely by driving ATP-dependent conformational changes within the whole enzyme, reminiscent of a protein motor)
pH optimum: 8 (assay at)
Temperature optimum: 75 °C (assay at)
Cloning: expression in Escherichia coli

Buhler, C.; Lebbink, J.H.; Bocs, C.; Ladenstein, R.; Forterre, P. DNA topoisomerase VI generates ATP-dependent double-strand breaks with two-nucleotide overhangs (2001), J. Biol. Chem., 276, 37215-37222.
Organisms: Saccharolobus shibatae
Protein: top6B (O05207), top6A (O05208) (O05207: subunit B, O05208: subunit A)
Natural substrates and products: double-stranded DNA + ATP + H2O -> ? (the enzyme generates ATP-dependent double-strand breaks with two-nucleotide overhangs on supercoiled or linear DNA. topoVI is covalently attached to the 5'-ends of the broken DNA)
Cofactors: ATP (the formation of the double-strand breaks on supercoiled or linear DNA is strictly dependent on the presence of ATP or adenosine 5'-(beta,gamma-imino)triphosphate. ATP binding is required to stabilize an enzyme conformation able to cleave the DNA backbone)
Subunits: heterotetramer (2 * 45055 (subunit A) + 2 * 60528 (subunit B), calculated from sequence)
Molecular weight: 45055 Da (2 * 45055 (subunit A) + 2 * 60528 (subunit B), calculated from sequence); 60528 Da (2 * 45055 (subunit A) + 2 * 60528 (subunit B), calculated from sequence)
pH optimum: 7.5 (assay at)
Temperature optimum: 75 °C (assay at)
Cloning: overexpression of both subunits in Escherichia coli
Purification: purification procedure of a fully soluble recombinant topoVI is developed by expressing both subunits simultaneously in Escherichia coli
Names used: DNA topoisomerase VI; topoVI

Qi, X.; Hou, S.; Lepp, A.; Li, R.; Basir, Z.; Lou, Z.; Chen, G. Phosphorylation and stabilization of topoisomerase IIalpha protein by p38gamma mitogen-activated protein kinase sensitize breast cancer cells to its poisons (2011), J. Biol. Chem., 286, 35883-35890.
Organisms: Homo sapiens
Activators (+): p38gamma (but not p38alpha MAPK is specifically activated by treatment of breast cancer cells with topoisomerase II drug in intrinsically sensitive but not resistant cells, whereas paclitaxel (Taxol) does not have this effect. The activated p38gamma in turn phosphorylates and stabilizes the topoisomerase II protein, and this enhances the growth inhibition by Topo II drugs. p38gamma activity is necessary and sufficient for Topo IIalpha expression, the drug-p38gamma-Topo IIalpha axis is only detected in intrinsically sensitive but not resistant cells)
Inhibitors (-): amsacrine; etoposide; no inhibition by paclitaxel
Function: physiological function (p38gamma but not p38alpha MAPK is specifically activated by treatment of breast cancer cells with topoisomerase II drugs, whereas paclitaxel (Taxol) does not have this effect. The activated p38gamma in turn phosphorylates and stabilizes the topoisomerase II protein, and this enhances the growth inhibition by Topo II drugs. p38gamma activity is necessary and sufficient for Topo IIalpha expression, the drug-p38gamma-Topo IIalpha axis is only detected in intrinsically sensitive but not resistant cells)
Source tissue: breast cancer cell; MCF-7 cell; MDA-MB-231 cell; MDA-MB-468 cell; T47-D cell
Post-translational modification: phosphoprotein (phosphorylation at Ser1524 and stabilization of topoisomerase IIalpha protein by p38gamma mitogen-activated protein kinase in vivo and in vitro, in vitro kinase assay using recombinant TopoIIalpha and recombinant His-tagged p38gamma)
Cloning: co-overexpression of Topo IIalpha with p38gamma protein in primary breast cancer cells using adenoviral-mediated gene delivery, expression of FLAG-tagged enzyme in 293T cells
Names used: topo II; Topoisomerase II; topoisomerase IIalpha